MiR‐30a‐5p inhibiting the Wnt/B‐catenin signaling pathway
Assessment of the Role of miR‐30a‐5p on the Proliferation and Apoptosis of Hair Follicle Stem Cells. Yiping Wang, et al. J Cosmet Dermatol. 2024 Oct 23;24(1). PMC11743330, F2

Mechanism of miR‐30a‐5p inhibiting the Wnt/β‐catenin signaling pathway. miR‐30a‐5p directly targets frizzled mRNA and negatively regulates frizzled expression by binding to the 3'‐UTR of Fzd2 mRNA, leading to degradation of β‐catenin in the cytoplasm and thus inhibiting the Wnt/β‐catenin signaling pathway

Candidate Homo sapiens genes, from OCR of the figure and alias matching: LRP5, LRP6, APC
